D-serine biosynthetic process (Dmel)
Organism: Drosophila melanogaster
Type: Gene Ontology causal activity model

Activities:
1. L-phosphoserine phosphatase activity, enabled by aay [GO_REF:0000024]
   occurs in: cytosol [GO_REF:0000024]
   output: L-serine zwitterion
   part of: L-serine biosynthetic process [PMID 29915051]
2. serine racemase activity, enabled by Srr [GO_REF:0000024]
   L-serine zwitterion => D-serine zwitterion [GO_REF:0000024]
   occurs in: cytosol [GO_REF:0000111]
   part of: D-serine biosynthetic process [PMID 31064979]
3. D-serine transmembrane transporter activity, enabled by protein
   D-serine zwitterion => D-serine zwitterion
   occurs in: plasma membrane
   part of: D-serine transmembrane transport

Gene products: Srr, aay